rosmarinic acid biosynthesis II

Organism: Arabidopsis thaliana
Source: AraCyc PMN 17

Identifier: PWY-5049
Pathway class: Rosmarinate Biosynthesis
References: PMID 12482446, 12721853, 16133208, 11943155, 5484678, 15284489, 7948897

Summary:
Supporting evidence for this pathway in Arabidopsis thaliana col: Enzyme(s) that catalyzes one or more of the key reactions in this pathway were predicted in Arabidopsis thaliana col. Summary from MetaCyc: General Background Rosmarinic acid (RA) is an ester of caffeate and (R)-3-(3,4-dihydroxyphenyl)lactate. It is widely spread in species of the Lamiaceae and Boraginaceae [PMID 12482446] and also occurs in some lower plants such as ferns and hornworts [PMID 12721853]. It was first isolated in 1958 from rosemary (Salvia rosmarinus), which is the source of its name. The 3'-O-β-glucoside of RA (rosmarinic acid 3'-O-β-glucoside) has been identified in the hornwort Anthoceros agrestis [PMID 16133208], where it accumulates up to 1% of the cell dry weight. Other rosmarinic acid derivatives of biological importance are lithospermic acid, a conjugate of rosmarinic acid and caffeic acid, and lithospermic acid BFRAME: TAX-34256| [PMID 5484678] confirming the involvement of two parallel pathways for the making of rosmarinic acid. The metabolic origin for the formation of the two crucial compounds coumaroyl-CoA and 4-hydroxyphenyllactate were identified as L-phenylalanine and L-tyrosine respectively. Further research led to the clarification of the biosynthetic route in Solenostemon scutellarioides [PMID 12482446]. About This Pathway The most experimental support for the RA biosynthesis has been obtained from species of the Lamiaceae family elucidating the detailed enzymatic steps resulting in the formation of RA (rosmarinic acid biosynthesis I). However, several enzymes of this pathway possess the ability to convert different substrates with comparable efficiency indicating that the production of rosmarinic acid may also be accomplished via a pathway variant (this pathway). Two crucial steps in the RA biosynthetic route comprise the reduction of 4-hydroxyphenylpyruvate to 4-hydroxyphenyllactate (hydroxyphenylpyruvate reductase - [PMID 15284489]) and the subsequent connection of this RA intermediate with coumaroyl-CoA in a transesterification reaction catalyzed by rosmarinic acid synthase. In addition to their usual monohydroxylated substrates, both enzymes convert readily the corresponding dihydroxylated substrates to 3,4-dihydroxyphenyllactic acid (DHPL) [PMID 15284489] and rosmarinic acid respectively. The enzyme catalyzing the entry step into this potential pathway is tyrosine hydroxylase (EC 1.14.16.2) and has been purified from Portulaca grandiflora. The formation of L-3,4-dihydroxyphenylalanine (DOPA) can also be accomplished by the action of polyphenol oxidases (EC 1.10.3.1) (e.g. [PMID 7948897]). The following reaction (transamination to 3,4-dihydroxypyruvate) has been found to be occurring in animals and bacteria but remains to be validated for plants. It is not known precisely at what stage in the rosmarinic acid biosynthesis the two hydroxygroups in the 3- and 3'-position of the phenolic rings are introduced. At present the depicted pathway can not be ruled out but it is more likely that the major biogenesis of RA proceeds via the pathway described in rosmarinic acid biosynthesis I.

Steps:
1. (6R)-tetrahydrobiopterin + L-tyrosine + dioxygen => L-dopa + 4a-hydroxy-L-erythro-5,6,7,8-tetrahydrobiopterin (EC 1.14.16.2; TYROSINE-3-MONOOXYGENASE-RXN)
   no enzyme is linked to this step in the database
2. L-dopa + 2-oxoglutarate <=> 3-(3,4-dihydroxyphenyl)pyruvate + L-glutamate (EC 2.6.1.49; 2.6.1.49-RXN)
   no enzyme is linked to this step in the database
3. 3-(3,4-dihydroxyphenyl)pyruvate + NAD(P)H + H+ => (R)-3-(3,4-dihydroxyphenyl)lactate + NAD(P)+ (EC 1.1.1.237; RXN-7632)
   enzyme: Glyoxylate/hydroxypyruvate reductase A HPR2, encoded by AT1G79870; evidence: PMID 9177031. Note: Three isoforms of glycerate dehydrogenase/hydroxypyruvate reductases (HPRs) are present in the peroxisomes (HPR1) [PMID 9177031], the cytosol (HPR2) [PMID 3548703, 3281657, 16667010, 2039466, 18952776], and also in plastids (HPR3) [PMID 16666441, 21205613]. The cytosolic HPR2 preferentially uses NADPH over NADH [PMID 3281657, 16653027]. In contrast to HPR1, HPR2 is inhibited by oxalate, tartronate and phosphohydroxypyruvate [PMID 16667783, 2039466, 21205613]. It is also inhibited by supraoptimal concentrations of hydroxypyruvate [PMID 3281657, 16653027], which may be important in regulation of serine biosynthesis when photorespiration is active. The pool of cytosolic (R)-glycerate used by HPR2 may also serve as substrate for a cytosolic isozyme of EC 2.7.1.31, glycerate 3-kinase [PMID 29129375]. The combined activity of the two enzymes constitutes a cytoplasmic bypass of photorespiration, as the product 3-phospho-D-glycerate will enter glycolysis in the cytosol rather than the Calvin cycle in the chloroplasts.
   enzyme: Glyoxylate/hydroxypyruvate reductase HPR3, encoded by AT1G12550; evidence: PMID 9177031, 16666441, 21205613. Note: Three isoforms of glycerate dehydrogenase/hydroxypyruvate reductases (HPRs) are present in the peroxisomes (HPR1) [PMID 9177031], the cytosol (HPR2) [PMID 3548703, 3281657, 16667010, 2039466, 18952776], and also in plastids (HPR3) [PMID 16666441, 21205613]. A minor HPR activity (up to 10%) associated with the chloroplast fraction of pea protoplasts was reported already in 1988 [PMID 16666441]. However, the enzyme was identified only in 2011 from Arabidopsis [PMID 21205613]. The deletion of HPR3 by T-DNA insertion mutagenesis results in slightly altered leaf concentrations of the photorespiratory intermediates hydroxypyruvate, (R)-glycerate, and glycine, indicating a disrupted photorespiratory flux, but not in visible alteration of the phenotype. However a triple mutant in HPR1, HPR2, and HPR3 does show increased growth retardation, decreased photochemical efficiency, and reduced oxygen-dependent gas exchange compared with an HPR1/HPR2 double mutant. HPR3 is active with hydroxypyruvate and even more with glyoxylate, and is located in the cholroplasts [PMID 21205613].
   enzyme: hydroxyphenylpyruvate reductase, encoded by AT2G45630, AT5G28310
4. (R)-3-(3,4-dihydroxyphenyl)lactate + (E)-caffeoyl-CoA => (R)-rosmarinate + coenzyme A (EC 2.3.1.140; RXN-7633)
   enzyme: rosmarinate synthase, encoded by AT4G29250

Genes (6): AT1G79870, HPR3, AT2G45630, AT5G28310, AT4G29250, AT5G02890
